alkyl pyrones, resorcylic acids, and resorcinols biosynthetic gene cluster (FunBGCs FBGC00507)

Organism: Fusarium incarnatum BMER1
Core enzymes: T3PKS

Genes, in cluster order
- FiPKS (AUO79642.1): type III polyketide synthase FiPKS

References: PMID 31615679, doi:10.1016/j.enzmictec.2019.109396